hsa-miR-193a-3p
Mus musculus, miRTarBase

Content: experimentally tested microRNA to target interactions; genes are those of the organism named

Weak evidence from HITS-CLIP聽, PMID 24038734 (2):
Ptbp1, Tgfbr3
